RHEA:28198: (S)-1-phenylethanol dehydrogenase

Enzyme classification: EC 1.1.1.311, (S)-1-phenylethanol dehydrogenase
Equation: (S)-1-phenylethanol + NAD(+) = acetophenone + NADH + H(+)
Left side:
- (S)-1-phenylethanol: CHEBI:16346; formula C8H10O, charge 0; SMILES C[C@H](O)c1ccccc1
- NAD(+) [NAD(1−)]: CHEBI:57540; formula C21H26N7O14P2, charge -1; SMILES NC(=O)c1ccc[n+]([C@@H]2O[C@H](COP(=O)([O-])OP(=O)([O-])OC[C@H]3O[C@@H](n4cnc5c(N)ncnc54)[C@H](O)[C@@H]3O)[C@@H](O)[C@H]2O)c1
Right side:
- acetophenone: CHEBI:27632; formula C8H8O, charge 0; SMILES CC(=O)c1ccccc1
- NADH [NADH(2−)]: CHEBI:57945; formula C21H27N7O14P2, charge -2; SMILES NC(=O)C1=CN([C@@H]2O[C@H](COP(=O)([O-])OP(=O)([O-])OC[C@H]3O[C@@H](n4cnc5c(N)ncnc54)[C@H](O)[C@@H]3O)[C@@H](O)[C@H]2O)C=CC1
- H(+) [hydron]: CHEBI:15378; formula H, charge 1; SMILES [H+]
Reaction SMILES (left to right): C[C@H](O)C1=CC=CC=C1.NC(=O)C1=CC=C[N+]([C@@H]2O[C@H](COP(=O)([O-])OP(=O)([O-])OC[C@H]3O[C@@H](N4C=NC5=C4N=CN=C5N)[C@H](O)[C@@H]3O)[C@@H](O)[C@H]2O)=C1>>CC(=O)C1=CC=CC=C1.NC(=O)C1=CN([C@@H]2O[C@H](COP(=O)([O-])OP(=O)([O-])OC[C@H]3O[C@@H](N4C=NC5=C4N=CN=C5N)[C@H](O)[C@@H]3O)[C@@H](O)[C@H]2O)C=CC1.[H+]
Status: approved, chemically balanced.
Gene Ontology function: GO:0018449 1-phenylethanol dehydrogenase activity
Cross-references: KEGG R05352; MetaCyc RXN-1302
Specific form of: a secondary alcohol + NAD(+) = a ketone + NADH + H(+) (RHEA:10740)

Enzymes curated in Swiss-Prot (1 proteins, 1 organisms):
- Aromatoleum aromaticum (strain DSM 19018 / LMG 30748 / EbN1) (Azoarcus sp. (strain EbN1)): ped, (S)-1-Phenylethanol dehydrogenase (Q5P5I4; experimental; PMID:11479712, PMID:16388583)

Literature: PMID:16388583, PMID:11479712
